Reaction: glutarate + 2 H(+) + NADPH = 5-oxopentanoate + NADP(+) + H2O
Mass and charge balanced.
Compounds:
- glutarate (MNXM1021; chebi:30921), C5H6O4, charge -2, SMILES O=C([O-])CCCC(=O)[O-]
- H(+) (MNXM1; mnx:PROTON), H, charge 1, SMILES [H+]
- NADPH (MNXM738702; chebi:57783), C21H26N7O17P3, charge -4, SMILES NC(=O)C1=CN([C@@H]2O[C@H](COP(=O)([O-])OP(=O)([O-])OC[C@H]3O[C@@H](N4C=NC5=C4N=CN=C5N)[C@H](OP(=O)([O-])[O-])[C@@H]3O)[C@@H](O)[C@H]2O)C=CC1
- 5-oxopentanoate (MNXM1410; chebi:16120), C5H7O3, charge -1, SMILES O=CCCCC(=O)[O-]
- NADP(+) (MNXM5; chebi:58349), C21H25N7O17P3, charge -3, SMILES NC(=O)C1=CC=C[N+]([C@@H]2O[C@H](COP(=O)([O-])OP(=O)([O-])OC[C@H]3O[C@@H](N4C=NC5=C4N=CN=C5N)[C@H](OP(=O)([O-])[O-])[C@@H]3O)[C@@H](O)[C@H]2O)=C1
- H2O (WATER; mnx:WATER), H2O, charge 0, SMILES [H]O[H]

The same reaction in each source database:
- KEGG: 5-Oxopentanoate + NADP+ + H2O <=> Glutarate + NADPH + H+
- MetaCyc: glutarate semialdehyde + NADP+ + H2O => glutarate + NADPH + 2 H+
- Rhea: 5-oxopentanoate + NADP(+) + H2O = glutarate + NADPH + 2 H(+)
- ModelSEED: H2O + NADP + 5-Oxopentanoate = NADPH + 2 H+ + Glutarate

Names: glutarate-semialdehyde:NADP+ oxidoreductase; RXN-8182.c; glutarate-semialdehyde dehydrogenase
EC numbers: 1.2.1.-; 1.2.1.20 (glutarate-semialdehyde dehydrogenase)
Source identifiers: KEGG R10982, MetaCyc RXN-8182, Rhea 57832, ModelSEED rxn24668
MetaNetX MNXR114287
